phytanoyl-CoA,2-oxoglutarate:oxygen oxidoreductase (2-hydroxylating)
KEGG reaction R05722

## Equation
Phytanoyl-CoA + 2-Oxoglutarate + Oxygen <=> 2-Hydroxyphytanoyl-CoA + Succinate + CO2

## Compounds
* Oxygen (C00007, O2)
* CO2 (C00011, CO2)
* 2-Oxoglutarate (C00026, C5H6O5)
* Succinate (C00042, C4H6O4)
* Phytanoyl-CoA (C02060, C41H74N7O17P3S)
* 2-Hydroxyphytanoyl-CoA (C07343, C41H74N7O18P3S)

## Substrate-product pairs
* Phytanoyl-CoA / 2-Hydroxyphytanoyl-CoA (RC01897)

## Enzymes
* phytanoyl-CoA dioxygenase (EC 1.14.11.18)

## Cross-references
* RHEA: 16068
